MNXR120367: reaction in the MetaNetX namespace

Reaction: NADH (MNXM10) = 1,2-dihydro-beta-NAD (MNXM162611)
Mass and charge balanced.

The same reaction in each source database:
- MetaCyc RXN-16768: NADH = 1,2-dihydro-beta-NAD
- ModelSEED rxn47022: NADH = 1,2-dihydro-beta-NAD
